Reaction: O2 + 2-Oxoglutarate + Thebaine <-> CO2 + Succinate + Formaldehyde + Oripavine (SABIO-RK)

Papaver somniferum: codeine 3-O-demethylase (EC 1.14.11.32), CODM (D4N502). Source: Dioxygenases catalyze the O-demethylation steps of morphine biosynthesis in opium poppy (PMID 20228795).
  Thebaine + O2 + 2-Oxoglutarate => Succinate + Oripavine + Formaldehyde + CO2; cofactor Fe2+, L-Ascorbate; rate law Michaelis-Menten; recombinant; 30 °C; concentration(unknown compound) 0.01 mg/ml, Km(Thebaine) 4.19e-05 ± 8e-06 M, concentration(Thebaine) 1e-06 to 0.0005 M, concentration(2-Oxoglutarate) 0.0005 M, kcat/Km(Thebaine) 235.2 M^-1 s^-1, concentration(L-Ascorbate) 0.01 M, concentration(Fe2+) 0.0005 M, Vmax 1.21e-12 ± 6e-14 katal, kcat 0.0099 ± 0.0005 s^-1